MNXR120099: reaction in the MetaNetX namespace

Reaction: [Protein]-L-cysteine + O2 + L-tryptophan residue = cysteine tryptophylquinone residue
Not balanced or not checked.
Compounds:
- [Protein]-L-cysteine (MNXM73306; keggC:C02743), C4H6N2O2S*2, charge 0, SMILES [*]NC(=O)[C@H](CS)NC([*])=O
- O2 (MNXM735438; chebi:15379), O2, charge 0, SMILES O=O
- L-tryptophan residue (MNXM738630; chebi:29954), C11H10N2O*2, charge 0, SMILES [*]N[C@@H](CC1=CNC2=C1C=CC=C2)C([*])=O
- cysteine tryptophylquinone residue (MNXM735000; chebi:20252), C14H11N3O4S*4, charge 0, SMILES [*]N[C@@H](CSC1=CC(=O)C(=O)C2=C1C(C[C@H](N[*])C([*])=O)=CN2)C([*])=O

The same reaction in each source database:
- MetaCyc RXN-16452: a [protein]-L-tryptophan + a [protein]-L-cysteine + dioxygen = cysteine tryptophylquinone
